# PI3K

Organism: Homo sapiens

## Subunits
Phosphatidylinositol-4,5-bisphosphate 3-kinase catalytic subunit alpha isoform (PIK3CA, UniProt P42336), EC 2.7.1.153; 2.7.11.1. Phosphorylates PtdIns, PtdIns4P and PtdIns(4,5)P2 with a preference for PtdIns(4,5)P2
Phosphatidylinositol-4,5-bisphosphate 3-kinase catalytic subunit beta isoform (PIK3CB, UniProt P42338), EC 2.7.1.153. Phosphorylates PtdIns, PtdIns4P and PtdIns(4,5)P2 with a preference for PtdIns(4,5)P2
Phosphatidylinositol-4,5-bisphosphate 3-kinase catalytic subunit delta isoform (PIK3CD, UniProt O00329), EC 2.7.1.153. ATP + 1-phosphatidyl-1D-myo-inositol 4,5- bisphosphate = ADP + 1-phosphatidyl-1D-myo-inositol 3,4,5- trisphosphate
Phosphatidylinositol 3-kinase regulatory subunit alpha (PIK3R1, UniProt P27986). Binds to activated (phosphorylated) protein-Tyr kinases, through its SH2 domain, and acts as an adapter, mediating the association of the p110 catalytic unit to the plasma membrane. Necessary for the insulin-stimulated increase in glucose uptake and glycogen synthesis in insulin-sensitive tissues
Phosphatidylinositol 3-kinase regulatory subunit beta (PIK3R2, UniProt O00459). Binds to activated (phosphorylated) protein-tyrosine kinases, through its SH2 domain, and acts as an adapter, mediating the association of the p110 catalytic unit to the plasma membrane
Phosphatidylinositol 3-kinase regulatory subunit gamma (PIK3R3, UniProt Q92569). Binds to activated (phosphorylated) protein-tyrosine kinases through its SH2 domain and regulates their kinase activity. During insulin stimulation, it also binds to IRS-1

## Reactions it takes part in
Receptor+JAK => STAT + PTPN11+GRB2 + PI3K
PI3K => Akt complex